SEED subsystem: rRNA methylation in clusters

Functional roles, each with the reactions it catalyses.

NAD kinase (EC 2.7.1.23)
  rxn00077: ATP + NAD <=> NADP + ADP + H+
  rxn10060: NAD + TTP <=> NADP + H+ + dTDP
FMN adenylyltransferase (EC 2.7.7.2)
  rxn00122: ATP + FMN + H+ <=> PPi + FAD
  rxn00392: ATP + Riboflavin <=> ADP + FMN + H+
Riboflavin kinase (EC 2.7.1.26)
  rxn00122: ATP + FMN + H+ <=> PPi + FAD
  rxn00392: ATP + Riboflavin <=> ADP + FMN + H+
CTP synthase (EC 6.3.4.2)
  rxn00410: ATP + NH3 + UTP <=> ADP + Phosphate + CTP + 2 H+
  rxn00412: H2O + ATP + L-Glutamine + UTP <=> ADP + Phosphate + L-Glutamate + CTP + 2 H+
Octaprenyl diphosphate synthase (EC 2.5.1.90)
  rxn01213: Isopentenyldiphosphate + DMAPP => PPi + Geranyldiphosphate
  rxn01466: Isopentenyldiphosphate + Geranyldiphosphate => PPi + Farnesyldiphosphate
  rxn01486: Isopentenyldiphosphate + Farnesyldiphosphate => PPi + Geranylgeranyl diphosphate
  rxn03891: Isopentenyldiphosphate + all-trans-Hexaprenyl diphosphate => PPi + all-trans-Heptaprenyl diphosphate
  rxn03892: Isopentenyldiphosphate + pendp => PPi + all-trans-Hexaprenyl diphosphate
  rxn05287: Isopentenyldiphosphate + Geranylgeranyl diphosphate => PPi + pendp
  rxn12008: Isopentenyldiphosphate + all-trans-Heptaprenyl diphosphate => PPi + Farnesylfarnesylgeraniol
Deoxyuridine 5'-triphosphate nucleotidohydrolase (EC 3.6.1.23)
  rxn01519: H2O + dUTP => PPi + H+ + dUMP
N-acetylglucosamine-1-phosphate uridyltransferase (EC 2.7.7.23)
  rxn00293: UTP + H+ + N-Acetyl-D-glucosamine1-phosphate <=> PPi + UDP-N-acetylglucosamine
  rxn03638: Acetyl-CoA + D-Glucosamine1-phosphate <=> CoA + H+ + N-Acetyl-D-glucosamine1-phosphate
4-diphosphocytidyl-2-C-methyl-D-erythritol kinase (EC 2.7.1.148)
  rxn03908: ATP + 4--cytidine5-diphospho-2-C-methyl-D-erythritol <=> ADP + H+ + 2-phospho-4--cytidine5-diphospho-2-C-methyl-D-erythritol
1-deoxy-D-xylulose 5-phosphate synthase (EC 2.2.1.7)
  rxn03909: Pyruvate + H+ + Glyceraldehyde3-phosphate <=> CO2 + 1-deoxy-D-xylulose5-phosphate
4-hydroxythreonine-4-phosphate dehydrogenase (EC 1.1.1.262)
  rxn03951: NAD + 4-(Phosphonooxy)-threonine <=> NADH + H+ + 2-Amino-3-oxo-4-phosphonooxybutyrate
ATP synthase A chain (EC 3.6.3.14)
  rxn10042: ADP [inside] + Phosphate [inside] + 4 H+ [outside] <=> H2O [inside] + ATP [inside] + 3 H+ [inside]
Histidyl-tRNA synthetase (EC 6.1.1.21)
  rxn13782: (nothing) <=> Protein biosynthesis
Methionyl-tRNA formyltransferase (EC 2.1.2.9)
  rxn13782: (nothing) <=> Protein biosynthesis
Methionyl-tRNA synthetase (EC 6.1.1.10)
  rxn13782: (nothing) <=> Protein biosynthesis
DNA ligase (EC 6.5.1.2)
  rxn13783: (nothing) <=> DNA replication
Arsenical pump membrane protein
  rxn05506: Arsenate [inside] <=> Arsenate [outside]
  rxn05507: Arsenite [inside] <=> Arsenite [outside]
Trk system potassium uptake protein trkA
  rxn05596: H+ [outside] + K+ [inside] <=> H+ [inside] + K+ [outside]

Class: Experimental Subsystems